Biomass and maintenance functions in Corynebacterium glutamicum ATCC 13032
Subsystem of iCW773R, a genome-scale metabolic model of Corynebacterium glutamicum ATCC 13032. It holds 2 reactions.
The model file names no subsystems; reactions are grouped by the subsystem or pathway that their identifiers have in BiGG, VMH, KEGG or MetaCyc, so a group may be only a fragment of its pathway.

reaction | equation | compartment | EC | gene rule | PMID
NTP1: nucleoside-triphosphatase (ATP) | ATP + H2O -> ADP + H+ + Phosphate | cytosol | 3.6.1.15 | - | -
ATPM: ATP maintenance requirement | ATP + H2O -> ADP + H+ + Phosphate | cytosol | 3.6.1.15, 3.6.1.3, 3.6.1.5 | - | -